EC 4.2.3.93: delta-guaiene synthase (BRENDA)
Reaction: (2E,6E)-farnesyl diphosphate = delta-guaiene + diphosphate
Class: Lyases > Carbon-oxygen lyases > Acting on phosphates
Synonyms: TPS

Protein:
- Aquilaria crassna [Kumeta 2011, Kumeta 2010]
- C2 (D0VMR6); Aquilaria crassna [Kumeta 2016]

Natural substrates and products:
- the enzyme catalyzes the production of three sesquiterpenes, alpha-guaiene, alpha-humulene, and delta-guaiene; Aquilaria crassna [Kumeta 2016]
- (2E,6E)-farnesyl diphosphate -> alpha-guaiene + diphosphate; Aquilaria crassna [Kumeta 2016]
- (2E,6E)-farnesyl diphosphate -> delta-guaiene + diphosphate; Aquilaria crassna [Kumeta 2016]

Substrates and products:
- solid-phase microextraction gas chromatography/mass spectrometry (SPME-GC/MS) analysis of the enzyme reaction products; Aquilaria crassna [Kumeta 2016]
- (2E,6E)-farnesyl diphosphate -> delta-guaiene + diphosphate (product: delta-guaiene is the major product (61% yield)); Aquilaria crassna [Kumeta 2010]

KM:
- 0.000685 mM for (2E,6E)-farnesyl diphosphate (mutant enzyme Y110S/V241E/P296S/H337Y, in Tris-HCl (25 mM, pH 7.0), at 30°C); Aquilaria crassna [Kumeta 2010]
- 0.00271 mM for (2E,6E)-farnesyl diphosphate (wild type enzyme, in 50 mM Tris-HCl, pH 7.5, at 30°C); Aquilaria crassna [Kumeta 2010]
- 0.00429 mM for (2E,6E)-farnesyl diphosphate (mutant enzyme Y110S/W144R/V241E/P296S/H337Y, in Tris-HCl (25 mM, pH 7.0), at 30°C); Aquilaria crassna [Kumeta 2010]

kcat:
- 0.000586 s-1 for (2E,6E)-farnesyl diphosphate (mutant enzyme Y110S/W144R/V241E/P296S/H337Y, in Tris-HCl (25 mM, pH 7.0), at 30°C); Aquilaria crassna [Kumeta 2010]
- 0.00125 s-1 for (2E,6E)-farnesyl diphosphate (mutant enzyme Y110S/V241E/P296S/H337Y, in Tris-HCl (25 mM, pH 7.0), at 30°C); Aquilaria crassna [Kumeta 2010]
- 0.00499 s-1 for (2E,6E)-farnesyl diphosphate (wild type enzyme, in 50 mM Tris-HCl, pH 7.5, at 30°C); Aquilaria crassna [Kumeta 2010]

kcat/KM:
- 0.137 mM-1 s-1 for (2E,6E)-farnesyl diphosphate (mutant enzyme Y110S/W144R/V241E/P296S/H337Y, in Tris-HCl (25 mM, pH 7.0), at 30°C); Aquilaria crassna [Kumeta 2010]
- 0.182 mM-1 s-1 for (2E,6E)-farnesyl diphosphate (mutant enzyme Y110S/V241E/P296S/H337Y, in Tris-HCl (25 mM, pH 7.0), at 30°C); Aquilaria crassna [Kumeta 2010]
- 1.836 mM-1 s-1 for (2E,6E)-farnesyl diphosphate (wild type enzyme, in 50 mM Tris-HCl, pH 7.5, at 30°C); Aquilaria crassna [Kumeta 2010]

Function:
- the enzyme contains conserved RPx8W motif and DDxxD motif, which is a divalent metal-ion substrate-binding site; Aquilaria crassna [Kumeta 2016]
- metabolism (the enzyme is involved in the biosynthetic pathways for sesquiterpenes found in agarwood and cell suspension cultures, putative pathway, overview. Various post-transcriptional, translational, or post-translational regulatory mechanisms affecting the expression or activity of alpha-humulene and delta-guaiene synthases are possible); Aquilaria crassna [Kumeta 2016]
- physiological function (the enzyme is involved in the biosynthesis of the three sesquiterpenes, alpha-guaiene (cf. EC 4.2.3.87), alpha-humulene (cf. EC 4.2.3.104), and delta-guaiene, only very small amounts of alpha-humulene are produced); Aquilaria crassna [Kumeta 2016]

Expression:
- up-regulated (methyl jasmonate induces the expression of enzyme delta-guaiene synthase, at 6 h after methyl jasmonate treatment, the expression of the delta-guaiene synthase gene has increased approximately 150fold resulting in 240 pmol/mg protein/h delta-guaiene production); Aquilaria crassna [Kumeta 2016]
- up-regulated (the production of delta-guaiene is induced by treatment with 300 mM methyl jasmonate reaching its maximum after 12 h); Aquilaria crassna [Kumeta 2010]
- up-regulated (the production of delta-guaiene is induced by treatment with methyl jasmonate); Aquilaria crassna [Kumeta 2011]

Localisation:
- the enzyme has no N-terminal transit peptide; Aquilaria crassna [Kumeta 2016]

Source tissue:
- cell culture; Aquilaria crassna [Kumeta 2010]
- cell suspension culture; Aquilaria crassna [Kumeta 2016]

Post-translational modification:
- the enzyme has no N-terminal transit peptide; Aquilaria crassna [Kumeta 2016]

Variants:
- Y110S/V241E/P296S/H337Y (the mutant shows decreased catalytic efficiency compared to the wild type enzyme); Aquilaria crassna [Kumeta 2010]
- Y110S/W144R/V241E/P296S/H337Y (the mutant shows decreased catalytic efficiency compared to the wild type enzyme); Aquilaria crassna [Kumeta 2010]

Cloning:
- expressed in Escherichia coli BL21 (DE) Codon plus-RIL cells; Aquilaria crassna [Kumeta 2010]
- gene AcC2, DNA and amino acid sequence determination and analysis, sequence comparisons and phylogenetic analysis, quantitative real-time PCR expression analysis, heterologous expression of the enzyme in Escherichia coli; Aquilaria crassna [Kumeta 2016]

Purification:
- Ni-NTA column chromatography; Aquilaria crassna [Kumeta 2010]

Names used:
- ACC2; Aquilaria crassna [Kumeta 2016]
- delta-guaiene synthase 1; Aquilaria crassna [Kumeta 2016]
- TPS; Aquilaria crassna [Kumeta 2011, Kumeta 2010]

References:
[Kumeta 2011] Kumeta, Y.; Ito, M. Genomic organization of delta-guaiene synthase genes in Aquilaria crassna and its possible use for the identification of Aquilaria species (2011), J. Nat. Med., 65, 508-513.
[Kumeta 2010] Kumeta, Y.; Ito, M. Characterization of delta-guaiene synthases from cultured cells of Aquilaria, responsible for the formation of the sesquiterpenes in agarwood (2010), Plant Physiol., 154, 1998-2007.
[Kumeta 2016] Kumeta, Y.; Ito, M. Characterization of alpha-humulene synthases responsible for the production of sesquiterpenes induced by methyl jasmonate in Aquilaria cell culture (2016), J. Nat. Med., 70, 452-459 .